MNXR188016: reaction in the MetaNetX namespace

Reaction: L-Threonyl-Threonyl-Carrier-Proteins + AMP = L-threonyl-5'-AMP + ACP
Not balanced or not checked.
Compounds:
- L-Threonyl-Threonyl-Carrier-Proteins (MNXM1091486; seedM:cpd37268), C18H34N4O10PS*2, charge 1, SMILES [*][NH2+][C@@H](COP(=O)([O-])OCC(C)(C)[C@@H](O)C(=O)NCCC(=O)NCCSC(=O)[C@@H]([NH3+])[C@@H](C)O)C([*])=O
- AMP (MNXM728294; chebi:456215), C10H12N5O7P, charge -2, SMILES NC1=NC=NC2=C1N=CN2[C@@H]1O[C@H](COP(=O)([O-])[O-])[C@@H](O)[C@H]1O
- L-threonyl-5'-AMP (MNXM18960; chebi:64847), C14H20N6O9P, charge -1, SMILES C[C@@H](O)[C@H](N)C(=O)OP(=O)([O-])OC[C@H]1O[C@@H](N2C=NC3=C2N=CN=C3N)[C@H](O)[C@@H]1O
- ACP (MNXM740696; seedM:cpd11493)

The same reaction in each source database:
- ModelSEED rxn48458: ACP + L-threonyl-AMP = AMP + H+ + L-Threonyl-Threonyl-Carrier-Proteins
